OhcR regulon
Desulfovibrio magneticus RS-1, RegPrecise 3

Biological process: Energy metabolism
Regulator family: Fis
Regulator locus tag: DMR_25540
Regulog: OhcR - Desulfovibrionales
Regulator type: Transcription factor
Size: 2 genes in 1 operons
Method: comparative genomics reconstruction; positions are relative to the first gene's start codon

Regulated operons:
- DMR_33620-ohcC. Site: GCACATGTCTAAGCAAGTGT at -228 (score 4.4). Genes: DMR_33620: cytochrome c family protein; ohcC (DMR_33610): Cytochrome B561.
